Organism: Mus musculus
Source: miRTarBase
Content: experimentally tested microRNA to target interactions; genes are those of the organism named

Weak evidence from HITS-CLIP聽, PMID 24038734 (2):
- Phka1 (phosphorylase kinase alpha 1)
- Pxdn (peroxidasin)

microRNA: hsa-miR-1185-1-3p
